Text mining of the figure suggests these Homo sapiens genes: EGF, LRRK2, VPS35, CTNNB1

Caption: Pathological hallmarks of Parkinson’s disease that affect adult neurogenesis(A) NSCs express both D2 and D3 dopamine receptors. Dopamine stimulates NSC proliferation, which is partially mediated via Egf. Degeneration of dopaminergic neurons in the substantia nigra leads to dopamine deficiency in the nigrostriatal pathway. Rodent models of dopaminergic neuron loss show conflicting results on the proliferative capacity of NSCs. This apparent contradiction could be explained by differences in the severity of neuronal loss, BrdU paradigm used, how long after induction of neuronal loss the proliferative capacity of NSCs was assessed, and the region of the SVZ that was analyzed. It has yet to be determined whether these pathological hallmarks also affect adult neurogenesis in patients with PD.(B) Three genes that carry mutations that can increase the risk of developing PD are LRRK2, PARK2, and VPS35. LRRK2 interacts with several components of the Wnt/β-catenin pathway, and mutations in LRRK2 have been shown to decrease the proliferative capacity and differentiation capacity of NSCs. VPS35 regulates Wnt signaling and decreases LRRK2 kinase activity and might therefore affect proliferative and differentiation capacity of NSCs. PARK2 is an E3 ubiquitin ligase, and two of its targets are p21, a cell cycle inhibitor, and β-catenin, a component of the Wnt pathway. It is likely that mutations in PARK2 affect the proliferative capacity of NSCs. However, this has yet to be determined.(C) Accumulation of monomeric alpha-synuclein into fibrils is a key hallmark of PD. In vivo, overexpression of wild-type alpha-synuclein leads to the reduction in differentiation capacity of NSCs in the rodent SVZ, while the pathological A53T also affects the proliferative capacity of NSCs. In vitro, it has been shown that this effect is mediated through the Notch pathway. LRRK2, leucine-rich repeat kinase 2; PARK2, Parkin RBR E3 ubiquitin protein ligase 2; Egf, epidermal growth factor. Created with BioRender.com
Paper: Neural stem cells of the subventricular zone: A potential stem cell pool for brain repair in Parkinson’s disease. Marloes Verkerke, et al. Stem Cell Reports. 2025 Sep 09;20(9). PMC12447340, F4
Pathway figure: Pathological hallmarks of Parkinson’s disease that affect adult neurogenesis(A) NSCs express both D2 and D3 dopamine receptors
